High-throughput cluster 95
Organism: Saccharomyces cerevisiae S288C
Source: YHTP2008, clusters from affinity purification and mass spectrometry

Subunits:
- PPZ1
- SIS2
- VHS3
- YKL088W